Relations of Saccharomyces cerevisiae N-[(R)-pantothenoyl]-L-cysteine in KEGG, through Pathway Commons
These relations were computed from reaction records, so a cited paper may support only one of the underlying steps.

N-[(R)-pantothenoyl]-L-cysteine is used to produce N-[(R)-4-phosphopantothenoyl]-L-cysteine.